Ortholog: cell adhesion molecule 4
KEGG ortholog K06783
Symbol: CADM4, IGSF4C, TSLL2

Pathways:
- IgSF CAM signaling (map04517)

Functional classification:
- KEGG Orthology (KO) > Brite Hierarchies > Protein families: signaling and cellular processes > Cell adhesion molecules
- Cell adhesion molecules > Immunoglobulin superfamily > Nectin family

Genes in model organisms:
- Homo sapiens (human): CADM4
- Mus musculus (house mouse): Cadm4
- Rattus norvegicus (rat): Cadm4
- Danio rerio (zebrafish): cadm4

References:
- Fukuhara H et al. Isolation of the TSLL1 and TSLL2 genes, members of the tumor suppressor TSLC1 gene family encoding transmembrane proteins. Oncogene 20:5401-7 (2001) doi:10.1038/sj.onc.1204696
- Irie K et al. Roles and modes of action of nectins in cell-cell adhesion. Semin Cell Dev Biol 15:643-56 (2004) doi:10.1016/j.semcdb.2004.09.002
- Takai Y et al. Nectins and nectin-like molecules: roles in cell adhesion, migration, and polarization. Cancer Sci 94:655-67 (2003) doi:10.1111/j.1349-7006.2003.tb01499.x
